Dbf4 (MGI:MGI:1351328)
GO-CAM causal activity model. Organism: Mus musculus.

Annotated activities:
- Dbf4 acts causally upstream of or within traversing start control point of mitotic cell cycle [sequence alignment: PMID 11250080]
- Dbf4 has protein serine/threonine kinase activity [sequence alignment: PMID 11250080]
Other statements:
- Dbf4 (located in nucleus) [direct assay: PMID 11250080]